MLLT11 (Homo sapiens): relations recorded in Comparative Toxicogenomics Database
This database curates links between chemicals and genes. Its gene-to-gene pairs are inferred by rule, often only because both genes are linked to the same chemical, so the cited papers may not show a direct effect.

MLLT11 controls expression of ICAM1.
MLLT11 has its expression controlled by NOG [PMID 27188386]; PPARA [PMID 19710929].
MLLT11 is affected by 17beta-estradiol [PMID 19619570]; 2,3,7,8-tetrachlorodibenzodioxine [PMID 19619570]; Arsenic Trioxide [PMID 25258189]; Copper [PMID 20971185]; Silver [PMID 26014281]; Zinc deficiency [PMID 22171008]; actinomycin D [PMID 21527772]; all-trans-retinoic acid [PMID 16012519, 23724009, 33167477]; antimycin A [PMID 33512557]; aristolochic acid A [PMID 33212167]; arsenite(3-) [PMID 22959463]; azoxystrobin [PMID 33512557]; benzo[a]pyrene [PMID 15808406, 19770486, 20106945, 21569818, 21632981, 22228805 and 1 more]; bexarotene [PMID 17178900]; bisphenol A [PMID 32981897]; bortezomib [PMID 20977926]; cadmium atom [PMID 24376830]; cannabidiol [PMID 31587870]; chloropicrin [PMID 26352163]; cobalt dichloride [PMID 19320972, 19376846, 24386269]; copper(II) chloride [PMID 17211630]; copper(II) sulfate [PMID 19549813]; cyclosporin A [PMID 20106945, 25562108, 27989131]; deguelin [PMID 33512557]; dorsomorphin [PMID 27188386].
MLLT11 is affected by doxorubicin [PMID 29803840]; fenpyroximate [PMID 33512557]; iron dichloride [PMID 35984750]; lithium chloride [PMID 23527032]; methyl methanesulfonate [PMID 21527772]; methylmercury chloride [PMID 28001369]; naphthoquinone [PMID 23811387]; nickel sulfate [PMID 22714537]; obeticholic acid [PMID 27939613]; okadaic acid [PMID 23561263]; perfluorooctane-1-sulfonic acid [PMID 33772556]; perfluorooctanoic acid [PMID 33772556]; phenylmercury acetate [PMID 26272509, 27188386]; picoxystrobin [PMID 33512557]; pirinixic acid [PMID 19710929]; piroxicam [PMID 21858171]; potassium chromate [PMID 22714537]; progesterone [PMID 21540246]; pyrimidifen [PMID 33512557]; rotenone [PMID 33512557]; sodium arsenate [PMID 12727804]; sodium arsenite [PMID 24516582, 25493608, 34032870]; sunitinib [PMID 31533062]; tebufenpyrad [PMID 33512557]; temozolomide [PMID 31758290].
MLLT11 is affected by tunicamycin [PMID 22378314, 29453283]; valproic acid [PMID 25979313]; zoledronic acid [PMID 24714768].